Curated chemical-gene interactions, Comparative Toxicogenomics Database
Organism: organism not stated

The compound results in increased activity of protein:
- TRPA1 (PMID 17237762)

Interactions in context:
- Dithiothreitol inhibits the reaction [the compound results in increased activity of TRPA1 protein] (PMID 17237762)
- Menthol inhibits the reaction [the compound results in increased activity of TRPA1 protein] (PMID 17237762)

Compound: N-biotinylaminoethyl methanethiosulfonate (MeSH C419543)
